Pyridoxal 5'-phosphate biosynthesis in Listeria monocytogenes serotype 4a (strain HCC23)

Class: Cofactor biosynthesis

Member: Pyridoxal 5'-phosphate synthase subunit PdxS, gene pdxS (LMHCC_0448), UniProt B8DH17, EC 4.3.3.6
  aldehydo-D-ribose 5-phosphate + D-glyceraldehyde 3-phosphate + L-glutamine = pyridoxal 5'-phosphate + L-glutamate + phosphate + 3 H2O + H(+) [RHEA:31507]
  Function: Catalyzes the formation of pyridoxal 5'-phosphate from ribose 5-phosphate (RBP), glyceraldehyde 3-phosphate (G3P) and ammonia. The ammonia is provided by the PdxT subunit. Can also use ribulose 5-phosphate and dihydroxyacetone phosphate as substrates, resulting from enzyme-catalyzed isomerization of RBP and G3P, respectively.
  Evidence for the pathway: by sequence model
Member: Pyridoxal 5'-phosphate synthase subunit PdxT, gene pdxT (LMHCC_0447), UniProt B8DH16, EC 4.3.3.6, 3.5.1.2
  aldehydo-D-ribose 5-phosphate + D-glyceraldehyde 3-phosphate + L-glutamine = pyridoxal 5'-phosphate + L-glutamate + phosphate + 3 H2O + H(+) [RHEA:31507]
  L-glutamine + H2O = L-glutamate + NH4(+) [RHEA:15889]
  Function: Catalyzes the hydrolysis of glutamine to glutamate and ammonia as part of the biosynthesis of pyridoxal 5'-phosphate. The resulting ammonia molecule is channeled to the active site of PdxS.
  Evidence for the pathway: by sequence model
